Left side:
- alcohol glucuronate acceptor: CHEBI:149480; formula HOR, charge 0; SMILES *O
- UDP-alpha-D-glucuronate [UDP-α-D-glucuronate(3−)]: CHEBI:58052; formula C15H19N2O18P2, charge -3; SMILES O=C([O-])[C@H]1O[C@H](OP(=O)([O-])OP(=O)([O-])OC[C@H]2O[C@@H](n3ccc(=O)[nH]c3=O)[C@H](O)[C@@H]2O)[C@H](O)[C@@H](O)[C@@H]1O
Right side:
- a beta-D-glucuronoside [β-D-glucosiduronate]: CHEBI:83411; formula C6H8O7R, charge -1; SMILES *O[C@@H]1O[C@H](C(=O)[O-])[C@@H](O)[C@H](O)[C@H]1O
- UDP [UDP(3−)]: CHEBI:58223; formula C9H11N2O12P2, charge -3; SMILES O=c1ccn([C@@H]2O[C@H](COP(=O)([O-])OP(=O)([O-])[O-])[C@@H](O)[C@H]2O)c(=O)[nH]1
- H(+) [hydron]: CHEBI:15378; formula H, charge 1; SMILES [H+]
Reaction SMILES (left to right): *O.O=C1C=CN([C@@H]2O[C@H](COP(=O)([O-])OP(=O)([O-])O[C@H]3O[C@H](C(=O)[O-])[C@@H](O)[C@H](O)[C@H]3O)[C@@H](O)[C@H]2O)C(=O)N1>>*O[C@@H]1O[C@H](C(=O)[O-])[C@@H](O)[C@H](O)[C@H]1O.O=C1C=CN([C@@H]2O[C@H](COP(=O)([O-])OP(=O)([O-])[O-])[C@@H](O)[C@H]2O)C(=O)N1.[H+]
Status: approved, chemically balanced.

Enzymes curated in Swiss-Prot (1 proteins, 1 organisms):
- Homo sapiens (Human): UGT2B11, UDP-glucuronosyltransferase 2B11 (O75310; experimental; PMID:9169006)

These participants make up RHEA:63692: alcohol glucuronate acceptor + UDP-alpha-D-glucuronate = a beta-D-glucuronoside + UDP + H(+)
Gene Ontology function: GO:0015020 glucuronosyltransferase activity
Specific form of: glucuronate acceptor + UDP-alpha-D-glucuronate = acceptor beta-D-glucuronoside + UDP + H(+) (RHEA:21032)
General form of 60 reaction(s):
- luteolin + UDP-alpha-D-glucuronate = luteolin 7-O-beta-D-glucuronide + UDP + H(+) (RHEA:10568)
- luteolin 7-O-beta-D-glucuronide + UDP-alpha-D-glucuronate = luteolin 7-O-[(beta-D-glucuronosyl)-(1->2)-(beta-D-glucuronide)] + UDP + H(+) (RHEA:14149)
- luteolin 7-O-[(beta-D-glucuronosyl)-(1->2)-(beta-D-glucuronide)] + UDP-alpha-D-glucuronate = luteolin 7-O-[(beta-D-glucuronosyl)-(1->2)-(beta-D-glucuronide)] 4'-O-beta-D-glucuronide + UDP + H(+) (RHEA:22116)
- 3-O-(beta-D-galactosyl-(1->3)-beta-D-galactosyl-(1->4)-beta-D-xylosyl)-L-seryl-[protein] + UDP-alpha-D-glucuronate = 3-O-(beta-D-GlcA-(1->3)-beta-D-Gal-(1->3)-beta-D-Gal-(1->4)-beta-D-Xyl)-L-seryl-[protein] + UDP + H(+) (RHEA:24168)
- cyanidin 3-O-beta-D-glucoside + UDP-alpha-D-glucuronate = cyanidin 3-O-(2-O-beta-D-glucuronosyl)-beta-D-glucoside + UDP + H(+) (RHEA:28258)
- baicalein + UDP-alpha-D-glucuronate = baicalin + UDP (RHEA:28314)
- wogonin + UDP-alpha-D-glucuronate = wogonin 7-O-beta-D-glucuronate + UDP (RHEA:28322)
- alpha-D-Man-(1->3)-beta-D-Glc-(1->4)-alpha-D-Glc-1-di-trans,octa-cis-undecaprenyl diphosphate + UDP-alpha-D-glucuronate = beta-D-GlcA-(1->2)-alpha-D-Man-(1->3)-beta-D-Glc-(1->4)-alpha-D-Glc-di-trans,octa-cis-undecaprenyl diphosphate + UDP + H(+) (RHEA:30631)
- soyasapogenol E + UDP-alpha-D-glucuronate = soyasapogenol E 3-O-beta-D-glucuronate + UDP + H(+) (RHEA:31483)
- 16alpha-hydroxyestrone + UDP-alpha-D-glucuronate = 16alpha-hydroxyestrone 3-O-(beta-D-glucuronate) + UDP + H(+) (RHEA:52448)
- 16alpha-hydroxyestrone + UDP-alpha-D-glucuronate = 16alpha-hydroxyestrone 16-O-(beta-D-glucuronate) + UDP + H(+) (RHEA:52452)
- testosterone + UDP-alpha-D-glucuronate = testosterone 17-O-(beta-D-glucuronate) + UDP + H(+) (RHEA:52456)
- 17beta-estradiol + UDP-alpha-D-glucuronate = 17beta-estradiol 3-O-(beta-D-glucuronate) + UDP + H(+) (RHEA:52460)
- 17beta-estradiol + UDP-alpha-D-glucuronate = 17beta-estradiol 17-O-(beta-D-glucuronate) + UDP + H(+) (RHEA:52464)
- 16alpha,17beta-estriol + UDP-alpha-D-glucuronate = 16alpha,17beta-estriol 3-O-(beta-D-glucuronate) + UDP + H(+) (RHEA:52468)
- 16alpha,17beta-estriol + UDP-alpha-D-glucuronate = 16alpha,17beta-estriol 16-O-(beta-D-glucuronate) + UDP + H(+) (RHEA:52472)
- estrone + UDP-alpha-D-glucuronate = estrone 3-O-(beta-D-glucuronate) + UDP + H(+) (RHEA:52476)
- 16beta,17beta-estriol + UDP-alpha-D-glucuronate = 16beta,17beta-estriol 16-O-(beta-D-glucuronate) + UDP + H(+) (RHEA:52880)
- 16alpha,17alpha-estriol + UDP-alpha-D-glucuronate = 16alpha,17alpha-estriol 17-O-(beta-D-glucuronate) + UDP + H(+) (RHEA:52916)
- 16alpha,17alpha-estriol + UDP-alpha-D-glucuronate = 16alpha,17alpha-estriol 16-O-(beta-D-glucuronate) + UDP + H(+) (RHEA:52920)
- 16alpha,17alpha-estriol + UDP-alpha-D-glucuronate = 16alpha,17alpha-estriol 3-O-(beta-D-glucuronate) + UDP + H(+) (RHEA:52924)
- chenodeoxycholate + UDP-alpha-D-glucuronate = chenodeoxycholoyl-24-O-(beta-D-glucuronate) + UDP (RHEA:52940)
- cholate + UDP-alpha-D-glucuronate = choloyl-24-O-(beta-D-glucuronate) + UDP (RHEA:52944)
- deoxycholate + UDP-alpha-D-glucuronate = deoxycholoyl-24-O-(beta-D-glucuronate) + UDP (RHEA:52948)
- lithocholate + UDP-alpha-D-glucuronate = lithocholoyl-24-O-(beta-D-glucuronate) + UDP (RHEA:52952)
- hyodeoxycholate + UDP-alpha-D-glucuronate = hyodeoxycholoyl-24-O-(beta-D-glucuronate) + UDP (RHEA:52956)
- hyocholate + UDP-alpha-D-glucuronate = hyocholoyl-24-O-(beta-D-glucuronate) + UDP (RHEA:52960)
- hyodeoxycholate + UDP-alpha-D-glucuronate = hyodeoxycholate 6-O-(beta-D-glucuronate) + UDP + H(+) (RHEA:52964)
- hyocholate + UDP-alpha-D-glucuronate = hyocholate 6-O-(beta-D-glucuronate) + UDP + H(+) (RHEA:52968)
- 17beta-hydroxy-5alpha-androstan-3-one + UDP-alpha-D-glucuronate = 5alpha-dihydrotestosterone 17-O-(beta-D-glucuronate) + UDP + H(+) (RHEA:53000)
- 2-hydroxy-17beta-estradiol + UDP-alpha-D-glucuronate = 2-hydroxy-17beta-estradiol 3-O-(beta-D-glucuronate) + UDP + H(+) (RHEA:53004)
- lithocholate + UDP-alpha-D-glucuronate = lithocholoyl-3-O-(beta-D-glucuronate) + UDP + H(+) (RHEA:53028)
- 2-hydroxy-17beta-estradiol + UDP-alpha-D-glucuronate = 17beta-estradiol 2-O-(beta-D-glucuronate) + UDP + H(+) (RHEA:53032)
- 4-hydroxy-17beta-estradiol + UDP-alpha-D-glucuronate = 4-hydroxy-17beta-estradiol 3-O-(beta-D-glucuronate) + UDP + H(+) (RHEA:53036)
- 4-hydroxy-17beta-estradiol + UDP-alpha-D-glucuronate = 17beta-estradiol 4-O-(beta-D-glucuronate) + UDP + H(+) (RHEA:53040)
- 2-hydroxyestrone + UDP-alpha-D-glucuronate = 2-hydroxyestrone 3-O-(beta-D-glucuronate) + UDP + H(+) (RHEA:53048)
- 4-hydroxyestrone + UDP-alpha-D-glucuronate = 4-hydroxyestrone 3-O-(beta-D-glucuronate) + UDP + H(+) (RHEA:53052)
- 4-hydroxyestrone + UDP-alpha-D-glucuronate = estrone 4-O-(beta-D-glucuronate) + UDP + H(+) (RHEA:53060)
- 2-methoxyestrone + UDP-alpha-D-glucuronate = 2-methoxyestrone 3-O-(beta-D-glucuronate) + UDP + H(+) (RHEA:53064)
- 4-methoxyestrone + UDP-alpha-D-glucuronate = 4-methoxyestrone 3-O-(beta-D-glucuronate) + UDP + H(+) (RHEA:53068)
- 2-methoxy-17beta-estradiol + UDP-alpha-D-glucuronate = 2-methoxy-17beta-estradiol 3-O-(beta-D-glucuronate) + UDP + H(+) (RHEA:53072)
- 4-methoxy-17beta-estradiol + UDP-alpha-D-glucuronate = 4-methoxy-17beta-estradiol 3-O-(beta-D-glucuronate) + UDP + H(+) (RHEA:53080)
- 5alpha-dihydrotestosterone 17-O-(beta-D-glucuronate) + UDP-alpha-D-glucuronate = 5alpha-dihydrotestosterone 17-O-[beta-D-glucuronosyl-(1->2)-glucuronate] + UDP + H(+) (RHEA:53388)
- all-trans-retinoate + UDP-alpha-D-glucuronate = all-trans-retinoyl-1-O-(beta-D-glucuronate) + UDP (RHEA:55768)
- all-trans-4-hydroxyretinoate + UDP-alpha-D-glucuronate = all-trans-4-hydroxy-4-O-(beta-D-glucuronide)-retinoate + UDP + H(+) (RHEA:55776)
- all-trans-5,6-epoxyretinoate + UDP-alpha-D-glucuronate = all-trans-5,6-epoxyretinoyl-1-O-(beta-D-glucuronate) + UDP (RHEA:55780)
- all-trans-4-oxoretinoate + UDP-alpha-D-glucuronate = all-trans-4-oxoretinoate 1-O-(beta-D-glucuronate) + UDP (RHEA:55784)
- calcitriol + UDP-alpha-D-glucuronate = calcitriol 25-O-(beta-D-glucuronide) + UDP + H(+) (RHEA:55836)
- calcidiol + UDP-alpha-D-glucuronate = calcidiol 25-O-(beta-D-glucuronide) + UDP + H(+) (RHEA:55840)
- calcidiol + UDP-alpha-D-glucuronate = calcidiol 3-O-(beta-D-glucuronide) + UDP + H(+) (RHEA:55844)
- an archaeal dolichyl alpha-D-glucosyl phosphate + UDP-alpha-D-glucuronate = an archaeal dolichyl beta-D-glucuronosyl-(1->4)-alpha-D-glucosyl phosphate + UDP + H(+) (RHEA:56160)
- 3-O-(beta-D-galactosyl-(1->3)-beta-D-galactosyl-(1->4)-beta-D-2-O-phosphoxylosyl)-L-seryl-[protein] + UDP-alpha-D-glucuronate = 3-O-[beta-D-GlcA-(1->3)-beta-D-Gal-(1->3)-beta-D-Gal-(1->4)-beta-D-2-O-P-Xyl]-L-seryl-[protein] + UDP + H(+) (RHEA:56508)
- prunetin + UDP-alpha-D-glucuronate = prunetin-4'-O-beta-D-glucuronide + UDP (RHEA:63588)
- prunetin + UDP-alpha-D-glucuronate = prunetin-5-O-beta-D-glucuronide + UDP (RHEA:63612)
- SN-38 + UDP-alpha-D-glucuronate = SN-38 O-beta-D-glucuronide + UDP + H(+) (RHEA:63696)
- mycophenolate + UDP-alpha-D-glucuronate = mycophenolic acid O-acyl-beta-D-glucuronide + UDP (RHEA:63700)
- mycophenolate + UDP-alpha-D-glucuronate = mycophenolate 7-O-beta-D-glucuronide + UDP + H(+) (RHEA:63704)
- candesartan + UDP-alpha-D-glucuronate = candesartan O-beta-D-glucuronoside + UDP (RHEA:63724)
- zolasartan + UDP-alpha-D-glucuronate = zolarsartan O-beta-D-glucuronoside + UDP (RHEA:63732)
- aldosterone hemiacetal + UDP-alpha-D-glucuronate = aldosterone hemiacetal 18-beta-glucuronide + UDP + H(+) (RHEA:74563)
